An enzyme

Reaction
- ATP + a protein = ADP + a phosphoprotein

Reactions in KEGG
- ATP + Protein <=> ADP + Phosphoprotein (R00162)

Substrates
- ATP; protein

Products
- ADP; phosphoprotein

Name of this enzyme: cyclin-dependent kinase
EC 2.7.11.22
Class: Transferases > Transferring phosphorus-containing groups > Protein-serine/threonine kinases
Systematic name: ATP:cyclin phosphotransferase
Also called: Bur1; Bur1 Cdk; Cak1; Cak1p; cdc2; cdc2 kinase; Cdc28p; CDK; cdk-activating kinase; Cdk-activating protein kinase; cdk1; cdk2; Cdk2; cdk3; cdk4; cdk5; cdk6; cdk7; cdk8; cdk9; cyclin A-activated cdc2; cyclin A-activated cdk2; cyclin D-cdk6 kinase; cyclin D-dependent kinase; cyclin E kinase; cyclin-A associated kinase; cyclin-dependent kinase 6; cyclin-dependent kinase-2; cyclin-dependent kinase-4; cyclin-dependent protein kinase activating kinase; cyk; D-type cyclin kinase; nclk; neuronal cdc2-like kinase; PCTAIRE-1; STK25

Comment
- Activation of cyclin-dependent kinases requires association of the enzyme with a regulatory subunit referred to as a cyclin. It is the sequential activation and inactivation of cyclin-dependent kinases, through the periodic synthesis and destruction of cyclins, that provides the primary means of cell-cycle regulation.

Orthologs
- cyclin-dependent kinase 9 (CDK9, K02211): human CDK9
- cyclin-dependent kinase 16 (CDK16, PCTK1, K08820): human CDK16
- cyclin-dependent kinase 17 (CDK17, PCTK2, K15595): human CDK17
- renal tumor antigen (RAGE, MOK, K08830): human MOK
- cyclin-dependent kinase 5 (CDK5, K02090): human CDK5
- CTD kinase subunit alpha (CTK1, K00916): budding yeast CTK1
- cyclin-dependent kinase 3 (CDK3, K02088): human CDK3
- serine/threonine-protein kinase CAK1 (CAK1, K06667): budding yeast CAK1
- cyclin-dependent kinase 15 (CDK15, PFTK2, K15594): human CDK15
- cyclin-dependent kinase (CDK, K07760): Arabidopsis CDKB2;2, CDKB2;1, CDKB1;2, CDKB1;1
- cyclin-dependent kinase 2 (CDK2, K02206): human CDK2; Arabidopsis CDC2
- cyclin-dependent kinase (CDC28, CDC2, K04563): budding yeast CDC28
- cyclin-dependent kinase 6 (CDK6, K02091): human CDK6
- cyclin-dependent kinase 14 (CDK14, PFTK1, K08821): human CDK14
- male germ cell-associated kinase (MAK, K08829): human MAK; Arabidopsis MHK, AT4G19110, AT5G45430
- serine/threonine-protein kinase BUR1 (BUR1, SGV1, K15562): budding yeast SGV1
- cyclin-dependent kinase 18 (CDK18, PCTK3, K15596): human CDK18
- intestinal cell (MAK-like) kinase (ICK, K08828): human CILK1
- cyclin-dependent kinase 7 (CDK7, K02202): human CDK7; budding yeast KIN28; Arabidopsis CDKD1;3, CAK4, CDKD1;1
- cyclin-dependent kinase 8/11 (CDK8_11, K02208): human CDK8, CDK19; budding yeast SSN3; Arabidopsis CDKE;1
- cyclin-dependent kinase 12/13 (CDK12_13, K08819): human CDK12, CDK13; Arabidopsis AT1G54610, CDKC;1, AT5G50860, CDKC2
- cell division cycle 2-like (CDC2L, K08818): human CDK11A, CDK11B; Arabidopsis AT1G67580, AT5G63370
- cyclin-dependent kinase-like (CDKL, K08824): human CDKL4, CDKL3, CDKL5, CDKL1, CDKL2
- cyclin-dependent kinase 1 (CDK1, CDC2, K02087): human CDK1
- cyclin-dependent kinase 20 (CDK20, CCRK, K08817): human CDK20
- cyclin-dependent kinase 4 (CDK4, K02089): human CDK4
- negative regulator of the PHO system (PHO85, K06655): budding yeast PHO85
- cyclin-dependent kinase 10 (CDK10, K02449): human CDK10

History
- EC 2.7.11.22 created 2005 (EC 2.7.1.37 part-incorporated 2005)

References
- Johnson DG and Walker CL. Cyclins and cell cycle checkpoints. Annu Rev Pharmacol Toxicol 39:295-312 (1999) PMID:10331086
- Pan ZQ et al. Characterization of the in vitro reconstituted cyclin A or B1-dependent cdk2 and cdc2 kinase activities. J Biol Chem 268:20443-51 (1993) PMID:8397207
- Yee A et al. Biochemical characterization of the human cyclin-dependent protein kinase activating kinase. Identification of p35 as a novel regulatory subunit. J Biol Chem 271:471-7 (1996) PMID:8550604
